COPS7B (COP9 constitutive photomorphogenic homolog subunit 7B (Arabidopsis))
Signalling relations curated in SPIKE. Organism: Homo sapiens.

- Member of: COP9 (complex)
- Interacts with: SIAH1 (IP) [PMID 16713569]; EIF3E (IP) [PMID 16189514]